butachlor
Homo sapiens, Comparative Toxicogenomics Database, MeSH C054409

Butachlor results in increased activity of protein:
- AR, NR1H4, NR3C1 (PMID 20143881)

Butachlor results in decreased activity of protein:
- DIO1 (PMID 29228274)

Butachlor binds to protein:
- THRB (PMID 28973306)

Interactions in context:
- CYP2B6 protein results in increased metabolism of butachlor (PMID 11133395)
- CYP3A4 protein results in increased metabolism of butachlor (PMID 11133395)

Effects on cell and tissue processes:
- butachlor results in increased negative regulation of mitotic cell cycle, in Lung, Cell Line, Tumor (PMID 29893964)
- butachlor results in increased positive regulation of apoptotic process, in Lung, Cell Line, Tumor (PMID 29893964)
- butachlor promotes the reaction [Dichlorvos results in increased positive regulation of cell death], in Blood, Leukocytes, Mononuclear (PMID 29893964)
- butachlor results in increased positive regulation of cell death, in Blood, Leukocytes, Mononuclear (PMID 29893964)
- Dichlorvos promotes the reaction [butachlor results in increased positive regulation of cell death], in Blood, Leukocytes, Mononuclear (PMID 29893964)
- butachlor results in increased positive regulation of reactive oxygen species biosynthetic process, in Lung, Cell Line, Tumor (PMID 29893964)
- [butachlor results in increased positive regulation of reactive oxygen species biosynthetic process] which results in increased abundance of Reactive Oxygen Species, in Lung, Cell Line, Tumor (PMID 29893964)
- [[Pesticides results in increased abundance of butachlor] which results in increased positive regulation of thyroid hormone generation] which results in increased abundance of Thyroxine, in Serum (PMID 31362416)
- [[Pesticides results in increased abundance of butachlor] which results in increased positive regulation of thyroid hormone generation] which results in increased abundance of Triiodothyronine, in Serum (PMID 31362416)
